Relations of Homo sapiens CCDC61 in Comparative Toxicogenomics Database, through Pathway Commons
Pathway Commons computed the links between genes from records about chemicals. Many just mean that two genes share a chemical or a treatment in the cited papers.

CCDC61 has its expression controlled by INS [PMID 28628672]; PPARA [PMID 19710929].
CCDC61 is affected by 3-isobutyl-1-methyl-7H-xanthine [PMID 28628672]; 4,4'-sulfonyldiphenol [PMID 28628672]; FR900359 [PMID 37730182]; acrylamide [PMID 32763439]; aristolochic acid A [PMID 33212167]; caffeine [PMID 35688186]; dexamethasone [PMID 28628672]; indometacin [PMID 28628672]; lead(0) [PMID 19921347]; ozone [PMID 35430440]; pirinixic acid [PMID 19710929]; testosterone [PMID 33359661]; urethane [PMID 28818685].